TRBV6-6
Organism: Homo sapiens
Identifier: A0A0A6YYG2
Protein name: T cell receptor beta variable 6-6

Regulation collected from pathway and interaction resources:
1. AR (Androgen receptor) regulates transcription of TRBV6-6 [HTRIdb; PMID 20610535]

Intercellular roles and location: plasma membrane, receptor